Enzyme: PHKA1 (phosphorylase kinase regulatory subunit alpha 1)
Organism: Homo sapiens
Source: iPTMnet

Substrates (phosphorylation sites) (1):
- PHKA1 (phosphorylase kinase regulatory subunit alpha 1): S1007 (HPRD); S1018 (HPRD); S972 (HPRD); S985 (HPRD); PMID 10487978, 2108025, 18669648
